Scn5a (MGI:MGI:98251)
Organism: Mus musculus
Type: Gene Ontology causal activity model

Annotated activities:
- Scn5a acts causally upstream of or within obsolete response to organic cyclic compound (occurs in heart) [PMID 19745168]
- Scn5a acts causally upstream of or within regulation of heart rate by cardiac conduction [PMID 15932895]
- Scn5a acts causally upstream of or within sodium ion import across plasma membrane (occurs in cardiac muscle cell) [PMID 32109384]
- Scn5a acts causally upstream of or within regulation of heart rate by cardiac conduction (occurs in right ventricle cardiac muscle) [PMID 16172272]
- Scn5a acts causally upstream of or within cell communication involved in cardiac conduction (occurs in cardiac muscle cell) [PMID 32109384]
- Scn5a acts causally upstream of or within cardiac muscle cell action potential involved in contraction (occurs in cardiac muscle cell) [PMID 32109384]
- PR:000049831 acts causally upstream of or within calcium ion homeostasis (occurs in regular ventricular cardiac myocyte) [PMID 26187182]
- Scn5a acts causally upstream of or within regulation of cardiac muscle cell contraction [PMID 16172272]
- Scn5a acts causally upstream of or within cardiac ventricle development [PMID 11972032]
- Scn5a acts causally upstream of or within regulation of heart rate by cardiac conduction (occurs in heart) [PMID 11972032]
- Scn5a acts causally upstream of or within regulation of heart rate by cardiac conduction (occurs in cardiac muscle cell) [PMID 32109384]
- Scn5a acts causally upstream of or within sodium ion transport [PMID 11834499]
- Scn5a has protein binding; input Cdh2 [PMID 15272007]
- Scn5a has protein binding; input Ank2 [PMID 15272007]
- Scn5a has ubiquitin protein ligase binding; input Nedd4l [PMID 32175648]
- PR:000049831 has voltage-gated sodium channel activity; occurs in regular ventricular cardiac myocyte [PMID 26187182]
- Scn5a has voltage-gated sodium channel activity; occurs in plasma membrane; part of sodium ion transmembrane transport [PMID 32175648]
- Scn5a has voltage-gated sodium channel activity [PMID 11834499]
- Scn5a has voltage-gated sodium channel activity involved in SA node cell action potential; occurs in cardiac pacemaker cell of sinoatrial node; occurs in sinoatrial node [PMID 15932895]
- Scn5a has voltage-gated sodium channel activity involved in cardiac muscle cell action potential; occurs in cardiac muscle cell [PMID 32109384]
- PR:000049831 has voltage-gated sodium channel activity involved in cardiac muscle cell action potential; occurs in regular ventricular cardiac myocyte [PMID 26187182]
- Scn5a has voltage-gated sodium channel activity involved in cardiac muscle cell action potential; occurs in ventricle cardiac muscle [PMID 11972032]
Other statements:
- Scn5a (located in T-tubule (part of atrium cardiac muscle; part of cardiac muscle cell)) [PMID 18178574]
- Scn5a (located in T-tubule (part of cardiac muscle cell; part of ventricle cardiac muscle)) [PMID 15746173]
- Scn5a (located in intercalated disc (part of atrium cardiac muscle; part of cardiac muscle cell)) [PMID 18178574]
- Scn5a (located in intercalated disc (part of cardiac muscle cell)) [PMID 20877009]
- Scn5a (located in intercalated disc (part of cardiac muscle cell; part of ventricle cardiac muscle)) [PMID 15272007]
- Scn5a (located in intercalated disc) [PMID 26187182]
- Scn5a (located in plasma membrane (part of cardiac muscle cell; part of ventricle cardiac muscle)) [PMID 15746173]
- Scn5a (part of sodium channel complex (located in cardiac muscle cell (part of ventricle cardiac muscle))) [PMID 15272007]
- Scn5a (part of voltage-gated sodium channel complex) [PMID 11834499]
- intercalated disc (part of ventricle cardiac muscle) [PMID 15746173]